L-serine biosynthesis in Shewanella baltica (strain OS195)

Class: Amino-acid biosynthesis

Sub-pathway: L-serine from 3-phospho-D-glycerate
Step 2 of 3: Phosphoserine aminotransferase, gene serC (Sbal195_2403), UniProt A9L2Y2, EC 2.6.1.52
  O-phospho-L-serine + 2-oxoglutarate = 3-phosphooxypyruvate + L-glutamate [RHEA:14329]
  4-(phosphooxy)-L-threonine + 2-oxoglutarate = (R)-3-hydroxy-2-oxo-4-phosphooxybutanoate + L-glutamate [RHEA:16573]
  Cofactors: pyridoxal 5'-phosphate
  Location: Cytoplasm
  Evidence for the pathway: by sequence model
